Organism: Homo sapiens

Regulation collected from pathway and interaction resources:
1. SIX1 (Homeobox protein SIX1) inhibits [this gene product] [HINT, HPRD, HuRI, IntAct, SPIKE; PMID 11734542, 12874121, 15226428, 15492887, 33961781, 32296183, 17035528]
2. AKT1 (RAC-alpha serine/threonine-protein kinase) acts on [this gene product] [PhosphoSite, iPTMnet; PMID 24954506]
3. AR (Androgen receptor) regulates transcription of [this gene product] [HTRIdb; PMID 20610535]
4. hsa-miR-562 targets the mRNA of [this gene product] [miR2Disease, miRTarBase; PMID 19789318]
5. Phosphorylation at Ser299 by AKT1 [PhosphoSite]
6. Binding partners, no direction known: PAX2 [SPIKE; PMID 16916509]; SIX2 [HINT, HPRD, SPIKE; PMID 11734542, 27880917, 33961781]

Intercellular roles and location: intracellular

Target: EYA1
Identifier: Q99502
Protein name: Protein phosphatase EYA1